Organism: Homo sapiens
Location: Cell membrane; Single-pass type I membrane protein
General function: Involved in calcium ion binding
Specific function: Potential calcium-dependent cell-adhesion protein
Domains: Cadherin (PF00028), Cadherin_2 (PF08266)

Associated metabolites:
Calcium

Gene Ontology:
Component: cell part; membrane; plasma membrane
Function: ion binding; cation binding; metal ion binding; binding; calcium ion binding
Process: cellular process; cell adhesion; cell-cell adhesion; homophilic cell adhesion

References:
PMID 14702039, PMID 15489334, PMID 15057823

Protein: Protocadherin-17 (gene PCDH17, UniProt O14917, HMDBP07872, locus 13q21.1); also called Protocadherin-68